LMBR1L (Homo sapiens): relations recorded in Comparative Toxicogenomics Database
This database curates links between chemicals and genes. Its gene-to-gene pairs are inferred by rule, often only because both genes are linked to the same chemical, so the cited papers may not show a direct effect.

LMBR1L has its expression controlled by INS [PMID 28628672]; PPARA [PMID 19710929].
LMBR1L is affected by 3-isobutyl-1-methyl-7H-xanthine [PMID 28628672]; N(alpha)-methyl-L-tryptophan [PMID 31054353]; all-trans-retinoic acid [PMID 33167477]; benzo[a]pyrene [PMID 27901495]; bisphenol A [PMID 28628672, 31601247, 33670352]; bisphenol F [PMID 28628672]; dexamethasone [PMID 28628672]; fulvestrant [PMID 31601247]; indometacin [PMID 28628672]; ozone [PMID 35430440]; pirinixic acid [PMID 19710929]; urethane [PMID 28818685].